1-octadecanoyl-2-hexanoyl-sn-glycero-3-phosphocholine + H2O = hexanoate + 1-octadecanoyl-sn-glycero-3-phosphocholine + H(+)
Rhea reaction RHEA:54464

Left side:
- 1-octadecanoyl-2-hexanoyl-sn-glycero-3-phosphocholine: CHEBI:138212; formula C32H64NO8P, charge 0; SMILES CCCCCCCCCCCCCCCCCC(=O)OC[C@H](COP(=O)([O-])OCC[N+](C)(C)C)OC(=O)CCCCC
- H2O [water]: CHEBI:15377; formula H2O, charge 0; SMILES O
Right side:
- hexanoate: CHEBI:17120; formula C6H11O2, charge -1; SMILES CCCCCC(=O)[O-]
- 1-octadecanoyl-sn-glycero-3-phosphocholine [1-stearoyl-sn-glycero-3-phosphocholine]: CHEBI:73858; formula C26H54NO7P, charge 0; SMILES CCCCCCCCCCCCCCCCCC(=O)OC[C@@H](O)COP(=O)([O-])OCC[N+](C)(C)C
- H(+) [hydron]: CHEBI:15378; formula H, charge 1; SMILES [H+]
Reaction SMILES (left to right): CCCCCCCCCCCCCCCCCC(=O)OC[C@H](COP(=O)([O-])OCC[N+](C)(C)C)OC(=O)CCCCC.[H]O[H]>>CCCCCC(=O)[O-].CCCCCCCCCCCCCCCCCC(=O)OC[C@@H](O)COP(=O)([O-])OCC[N+](C)(C)C.[H+]
Status: approved, chemically balanced.

Enzymes curated in Swiss-Prot (3 proteins, 3 organisms):
- Mus musculus (Mouse): Abhd3, Phospholipase ABHD3 (Q91ZH7; physiological direction left-to-right; experimental; PMID:21926997)
- Bos taurus (Bovine): ABHD3, Phospholipase ABHD3 (Q0VC00; physiological direction left-to-right; by similarity)
- Homo sapiens (Human): ABHD3, Phospholipase ABHD3 (Q8WU67; physiological direction left-to-right; by similarity)

Literature: PMID:21926997
